Kinetic measurements of one enzymatic reaction
Amaranthus hybridus: ribulose-bisphosphate carboxylase (EC 4.1.1.39). Source: Species variation in kinetic properties of ribulose 1,5-bisphosphate carboxylase/oxygenase (PMID 6582802).
  - forward direction; inhibited by O2; cofactor Mg2+; pH 8.3, 25 °C; concentration(CO2) 0.0007 to 0.0152 M, concentration(D-Ribulose 1,5-bisphosphate) 0.0004 M, concentration(unknown compound)  to 5 mg/ml, Km(CO2) 1.6e-05 M, Ki(O2) 0.00064 M, concentration(Mg2+) 0.01 M, concentration(O2) 0 to 0.00124 M
  - forward direction; inhibited by O2; cofactor Mn2+; pH 8.3, 25 °C; Km(CO2) 1.1e-05 M, concentration(D-Ribulose 1,5-bisphosphate) 0.0004 M, concentration(O2) 0 to 0.000124 M, concentration(CO2) 0.0007 to 0.0152 M, concentration(unknown compound)  to 5 mg/ml, Ki(O2) 2.9e-05 M, concentration(Mn2+) 0.0025 M
  - forward direction; cofactor Mg2+; pH 8.22, 25 °C; concentration(CO2) 0.01 M, concentration(unknown compound) 0.05 mg/ml, concentration(D-Ribulose 1,5-bisphosphate) 0.0005 M, Km(Mg2+) 0.00058 ± 3e-05 M, concentration(Mg2+) 0.0002 to 0.01 M
Aphanizomenon flos-aquae: ribulose-bisphosphate carboxylase (EC 4.1.1.39). Source: Species variation in kinetic properties of ribulose 1,5-bisphosphate carboxylase/oxygenase (PMID 6582802).
  - forward direction; inhibited by O2; cofactor Mg2+; pH 8.3, 25 °C; concentration(Mg2+) 0.01 M, concentration(CO2) 0.0007 to 0.0152 M, concentration(unknown compound)  to 5 mg/ml, Ki(O2) 0.00099 M, Km(CO2) 0.000105 M, concentration(O2) 0 to 0.00124 M, concentration(D-Ribulose 1,5-bisphosphate) 0.0004 M
  - forward direction; inhibited by O2; cofactor Mn2+; pH 8.3, 25 °C; concentration(D-Ribulose 1,5-bisphosphate) 0.0004 M, concentration(Mn2+) 0.0025 M, Km(CO2) 6.7e-05 M, Ki(O2) 6e-05 M, concentration(O2) 0 to 0.000124 M, concentration(unknown compound)  to 5 mg/ml, concentration(CO2) 0.0007 to 0.0152 M
  - forward direction; cofactor Mg2+; pH 8.22, 25 °C; concentration(D-Ribulose 1,5-bisphosphate) 0.0005 M, concentration(Mg2+) 0.0002 to 0.01 M, Km(Mg2+) 0.00315 ± 0.00034 M, concentration(CO2) 0.01 M, concentration(unknown compound) 0.05 mg/ml
  - forward direction; cofactor Mg2+; rate law Substrate inhibition; pH 8.3, 25 °C; concentration(Mg2+) 0.01 M, concentration(unknown compound) 1.333e-07 katal l^-1, concentration(D-Ribulose 1,5-bisphosphate) 0.0005 to 0.00054 M, concentration(CO2) 0.003 M, Ki(D-Ribulose 1,5-bisphosphate) 1e-05 M
Aphanocapsa alpicola: ribulose-bisphosphate carboxylase (EC 4.1.1.39). Source: Species variation in kinetic properties of ribulose 1,5-bisphosphate carboxylase/oxygenase (PMID 6582802).
  - forward direction; inhibited by O2; cofactor Mg2+; pH 8.3, 25 °C; concentration(CO2) 0.0007 to 0.0152 M, Km(CO2) 8e-05 ± 2.2e-05 M, concentration(unknown compound)  to 5 mg/ml, concentration(D-Ribulose 1,5-bisphosphate) 0.0004 M, concentration(Mg2+) 0.01 M, concentration(O2) 0 to 0.00124 M
Bradyrhizobium diazoefficiens: ribulose-bisphosphate carboxylase (EC 4.1.1.39), cbbL (Q9ZI34), cbbS (Q9ZI33). Source: Closely related form I ribulose bisphosphate carboxylase/oxygenase molecules that possess different CO2/O2 substrate specificities (PMID 9882445).
  - forward direction; recombinant; pH 7.6, 30 °C; unknown 74.8 ± 2.9, Km(D-Ribulose 1,5-bisphosphate) 5.5e-05 M, Vmax 4.667e-05 katal g^-1, Km(CO2) 6.6e-05 M, kcat 3.2 s^-1
Echinochloa crus-galli: ribulose-bisphosphate carboxylase (EC 4.1.1.39). Source: Species variation in kinetic properties of ribulose 1,5-bisphosphate carboxylase/oxygenase (PMID 6582802).
  - forward direction; inhibited by O2; cofactor Mg2+; pH 8.3, 25 °C; Km(CO2) 1.84e-05 ± 2.1e-06 M, concentration(O2) 0 to 0.00124 M, concentration(Mg2+) 0.01 M, concentration(D-Ribulose 1,5-bisphosphate) 0.0004 M, concentration(unknown compound)  to 5 mg/ml, concentration(CO2) 0.0007 to 0.0152 M
Euglena gracilis: ribulose-bisphosphate carboxylase (EC 4.1.1.39), rbcL (P00878), RBCS (P16881). Source: Species variation in kinetic properties of ribulose 1,5-bisphosphate carboxylase/oxygenase (PMID 6582802).
  - forward direction; cofactor Mg2+; rate law Substrate inhibition; pH 8.3, 25 °C; concentration(Mg2+) 0.01 M, concentration(CO2) 0.003 M, concentration(unknown compound) 1.333e-07 katal l^-1, concentration(D-Ribulose 1,5-bisphosphate) 0.0005 to 0.00054 M, Ki(D-Ribulose 1,5-bisphosphate) 1e-06 M
Glycine max: ribulose-bisphosphate carboxylase (EC 4.1.1.39). Source: Species variation in kinetic properties of ribulose 1,5-bisphosphate carboxylase/oxygenase (PMID 6582802).
  - forward direction; cofactor Mg2+; pH 8.22, 25 °C; Km(Mg2+) 0.0009 ± 6e-05 M, concentration(D-Ribulose 1,5-bisphosphate) 0.0005 M, concentration(CO2) 0.01 M, concentration(Mg2+) 0.0002 to 0.01 M, concentration(unknown compound) 0.05 mg/ml
Helianthus maximus: ribulose-bisphosphate carboxylase (EC 4.1.1.39). Source: Species variation in kinetic properties of ribulose 1,5-bisphosphate carboxylase/oxygenase (PMID 6582802).
  - forward direction; inhibited by O2; cofactor Mg2+; pH 8.3, 25 °C; concentration(CO2) 0.0007 to 0.0152 M, concentration(unknown compound)  to 5 mg/ml, concentration(Mg2+) 0.01 M, Km(CO2) 1e-05 ± 4e-07 M, concentration(O2) 0 to 0.00124 M, concentration(D-Ribulose 1,5-bisphosphate) 0.0004 M
Medicago sativa: ribulose-bisphosphate carboxylase (EC 4.1.1.39). Source: Species variation in kinetic properties of ribulose 1,5-bisphosphate carboxylase/oxygenase (PMID 6582802).
  - forward direction; inhibited by O2; cofactor Mg2+; pH 8.3, 25 °C; Km(CO2) 1.57e-05 ± 2e-07 M, concentration(O2) 0 to 0.00124 M, concentration(Mg2+) 0.01 M, concentration(unknown compound)  to 5 mg/ml, concentration(D-Ribulose 1,5-bisphosphate) 0.0004 M, concentration(CO2) 0.0007 to 0.0152 M
Nicotiana tabacum: ribulose-bisphosphate carboxylase (EC 4.1.1.39).
  - forward direction; rate law Competitive inhibition; pH 8, 25 °C; concentration(D-Xylulose 1,5-bisphosphate) 0 to 4e-05 M, Ki(D-Xylulose 1,5-bisphosphate) 4.8e-06 ± 4e-07 M, concentration(unknown compound) 1.2e-08 M, concentration(D-Ribulose 1,5-bisphosphate) 2.5e-06 to 0.00032 M
Nicotiana tabacum: ribulose-bisphosphate carboxylase (EC 4.1.1.39), rbcL (P00876), RBCS (P69249). Source: Species variation in kinetic properties of ribulose 1,5-bisphosphate carboxylase/oxygenase (PMID 6582802).
  - forward direction; cofactor Mg2+; pH 8.22, 25 °C; concentration(D-Ribulose 1,5-bisphosphate) 0.0005 M, concentration(unknown compound) 0.05 mg/ml, concentration(CO2) 0.01 M, Km(Mg2+) 0.00049 ± 4e-05 M, concentration(Mg2+) 0.0002 to 0.01 M
Nicotiana tabacum: ribulose-bisphosphate carboxylase (EC 4.1.1.39), RBCS (P69249), rbcL (P00876), rbcL (P00876). Source: The relationship between side reactions and slow inhibition of ribulose-bisphosphate carboxylase revealed by a loop 6 mutant of the tobacco enzyme (PMID 12783874).
  - forward direction; pH 8, 25 °C; concentration(unknown compound) 3e-09 to 1.2e-08 M, concentration(D-Ribulose 1,5-bisphosphate) 0.0005 M, kcat 2.9 s^-1
  - forward direction
Panicum milioides: ribulose-bisphosphate carboxylase (EC 4.1.1.39). Source: Species variation in kinetic properties of ribulose 1,5-bisphosphate carboxylase/oxygenase (PMID 6582802).
  - forward direction; inhibited by O2; cofactor Mg2+; pH 8.3, 25 °C; concentration(O2) 0 to 0.00124 M, concentration(Mg2+) 0.01 M, concentration(D-Ribulose 1,5-bisphosphate) 0.0004 M, concentration(unknown compound)  to 5 mg/ml, Km(CO2) 1.04e-05 ± 8e-07 M, concentration(CO2) 0.0007 to 0.0152 M
Petroselinum crispum: ribulose-bisphosphate carboxylase (EC 4.1.1.39). Source: Species variation in kinetic properties of ribulose 1,5-bisphosphate carboxylase/oxygenase (PMID 6582802).
  - forward direction; inhibited by O2; cofactor Mg2+; pH 8.3, 25 °C; concentration(D-Ribulose 1,5-bisphosphate) 0.0004 M, concentration(O2) 0 to 0.00124 M, concentration(CO2) 0.0007 to 0.0152 M, concentration(Mg2+) 0.01 M, Km(CO2) 1.16e-05 ± 5e-07 M, concentration(unknown compound)  to 5 mg/ml
Plectonema boryanum: ribulose-bisphosphate carboxylase (EC 4.1.1.39). Source: Species variation in kinetic properties of ribulose 1,5-bisphosphate carboxylase/oxygenase (PMID 6582802).
  - forward direction; inhibited by O2; cofactor Mg2+; pH 8.3, 25 °C; concentration(CO2) 0.0007 to 0.0152 M, Km(CO2) 0.0001 ± 3.8e-05 M, concentration(Mg2+) 0.01 M, concentration(O2) 0 to 0.00124 M, concentration(D-Ribulose 1,5-bisphosphate) 0.0004 M, concentration(unknown compound)  to 5 mg/ml
Polypodium aureum: ribulose-bisphosphate carboxylase (EC 4.1.1.39). Source: Species variation in kinetic properties of ribulose 1,5-bisphosphate carboxylase/oxygenase (PMID 6582802).
  - forward direction; inhibited by O2; cofactor Mg2+; pH 8.3, 25 °C; concentration(unknown compound)  to 5 mg/ml, concentration(Mg2+) 0.01 M, Km(CO2) 1.61e-05 ± 5e-07 M, concentration(O2) 0 to 0.00124 M, concentration(CO2) 0.0007 to 0.0152 M, concentration(D-Ribulose 1,5-bisphosphate) 0.0004 M
Portulaca oleracea: ribulose-bisphosphate carboxylase (EC 4.1.1.39). Source: Species variation in kinetic properties of ribulose 1,5-bisphosphate carboxylase/oxygenase (PMID 6582802).
  - forward direction; inhibited by O2; cofactor Mg2+; pH 8.3, 25 °C; concentration(D-Ribulose 1,5-bisphosphate) 0.0004 M, concentration(O2) 0 to 0.00124 M, concentration(CO2) 0.0007 to 0.0152 M, concentration(unknown compound)  to 5 mg/ml, Km(CO2) 1.36e-05 ± 1e-07 M, concentration(Mg2+) 0.01 M
Rhodobacter sphaeroides: ribulose-bisphosphate carboxylase (EC 4.1.1.39), cbbL (P27997), cbbS (P27998). Source: Closely related form I ribulose bisphosphate carboxylase/oxygenase molecules that possess different CO2/O2 substrate specificities (PMID 9882445).
  - forward direction; pH 7.6, 30 °C; Vmax 4.167e-05 katal g^-1, kcat 2.9 s^-1, Km(D-Ribulose 1,5-bisphosphate) 5e-05 M, Km(CO2) 2.2e-05 M, concentration(D-Ribulose 1,5-bisphosphate) 1.2e-05 to 0.0008 M, concentration(CO2) 6e-06 to 0.00011 M, unknown 55.7 ± 2.5
  - forward direction
Rhodospirillum rubrum: ribulose-bisphosphate carboxylase (EC 4.1.1.39).
  - forward direction; rate law Sequential ordered Bi Bi; recombinant; pH 8, 30 °C; Vmax 0.0001017 mol s^-1 g^-1, Km(D-Ribulose 1,5-bisphosphate) 5.5e-05 ± 7e-06 M, concentration(D-Ribulose 1,5-bisphosphate) 2.5e-05 to 0.00065 M, Ki(D-Ribulose 1,5-bisphosphate) 4.3e-05 ± 1.4e-05 M, concentration(CO2) 6.2e-05 to 0.00089 M, concentration(Mg2+) 0.02 M, Km(CO2) 0.000159 ± 2e-05 M, concentration(unknown compound) 0.0032 mg/ml
  - forward direction; rate law Competitive inhibition; recombinant; pH 8, 30 °C; Ki(Fructose bisphosphate) 0.003 ± 0.00063 M
  - forward direction; rate law Competitive inhibition; recombinant; pH 8, 30 °C; Ki(O2) 0.000167 ± 2.1e-05 M
Rhodospirillum rubrum: ribulose-bisphosphate carboxylase (EC 4.1.1.39). Source: Species variation in kinetic properties of ribulose 1,5-bisphosphate carboxylase/oxygenase (PMID 6582802).
  - forward direction; inhibited by O2; cofactor Mg2+; pH 8.3, 25 °C; concentration(Mg2+) 0.01 M, concentration(CO2) 0.0007 to 0.0152 M, Ki(O2) 0.000406 M, concentration(O2) 0 to 0.00124 M, concentration(unknown compound)  to 5 mg/ml, Km(CO2) 8.9e-05 M, concentration(D-Ribulose 1,5-bisphosphate) 0.0004 M
  - forward direction; inhibited by O2; cofactor Mn2+; pH 8.3, 25 °C; Km(CO2) 3.7e-05 M, concentration(unknown compound)  to 0.1 mg/ml, Ki(O2) 6.8e-05 M, concentration(D-Ribulose 1,5-bisphosphate) 0.0004 M, concentration(O2) 0 to 0.000124 M, concentration(CO2) 0.0007 to 0.0152 M, concentration(Mn2+) 0.0025 M
  - forward direction; cofactor Mg2+; pH 8.22, 25 °C; concentration(CO2) 0.01 M, Km(Mg2+) 0.00105 ± 0.00026 M, concentration(D-Ribulose 1,5-bisphosphate) 0.0005 M, concentration(Mg2+) 0.0002 to 0.01 M, concentration(unknown compound) 0.05 mg/ml
Setaria italica: ribulose-bisphosphate carboxylase (EC 4.1.1.39). Source: Species variation in kinetic properties of ribulose 1,5-bisphosphate carboxylase/oxygenase (PMID 6582802).
  - forward direction; inhibited by O2; cofactor Mg2+; pH 8.3, 25 °C; concentration(Mg2+) 0.01 M, concentration(D-Ribulose 1,5-bisphosphate) 0.0004 M, concentration(unknown compound)  to 5 mg/ml, Km(CO2) 3.21e-05 ± 2e-07 M, concentration(O2) 0 to 0.00124 M, concentration(CO2) 0.0007 to 0.0152 M
Solanum lycopersicum: ribulose-bisphosphate carboxylase (EC 4.1.1.39). Source: Species variation in kinetic properties of ribulose 1,5-bisphosphate carboxylase/oxygenase (PMID 6582802).
  - forward direction; inhibited by O2; cofactor Mg2+; pH 8.3, 25 °C; concentration(Mg2+) 0.01 M, concentration(D-Ribulose 1,5-bisphosphate) 0.0004 M, concentration(O2) 0 to 0.00124 M, concentration(CO2) 0.0007 to 0.0152 M, concentration(unknown compound)  to 5 mg/ml, Km(CO2) 8.2e-06 ± 6e-07 M
Sorghum bicolor: ribulose-bisphosphate carboxylase (EC 4.1.1.39). Source: Species variation in kinetic properties of ribulose 1,5-bisphosphate carboxylase/oxygenase (PMID 6582802).
  - forward direction; inhibited by O2; cofactor Mg2+; pH 8.3, 25 °C; concentration(D-Ribulose 1,5-bisphosphate) 0.0004 M, concentration(Mg2+) 0.01 M, concentration(unknown compound)  to 5 mg/ml, concentration(CO2) 0.0007 to 0.0152 M, concentration(O2) 0 to 0.00124 M, Km(CO2) 2.98e-05 ± 3e-07 M
Spinacia oleracea: ribulose-bisphosphate carboxylase (EC 4.1.1.39). Source: Species variation in kinetic properties of ribulose 1,5-bisphosphate carboxylase/oxygenase (PMID 6582802).
  - forward direction; inhibited by O2; cofactor Mg2+; pH 8.3, 25 °C; concentration(Mg2+) 0.01 M, Km(CO2) 1.4e-05 M, Ki(O2) 0.00048 M, concentration(CO2) 0.0007 to 0.0152 M, concentration(O2) 0 to 0.00124 M, concentration(D-Ribulose 1,5-bisphosphate) 0.0004 M, concentration(unknown compound)  to 5 mg/ml
  - forward direction; inhibited by O2; cofactor Mn2+; pH 8.3, 25 °C; Km(CO2) 6e-06 M, Ki(O2) 2.6e-05 M, concentration(Mn2+) 0.0025 M, concentration(D-Ribulose 1,5-bisphosphate) 0.0004 M, concentration(CO2) 0.0007 to 0.0152 M, concentration(unknown compound)  to 5 mg/ml, concentration(O2) 0 to 0.000124 M
  - forward direction; cofactor Mg2+; pH 8.22, 25 °C; concentration(unknown compound) 0.05 mg/ml, concentration(CO2) 0.01 M, concentration(D-Ribulose 1,5-bisphosphate) 0.0005 M, Km(Mg2+) 0.00045 ± 4e-05 M, concentration(Mg2+) 0.0002 to 0.01 M
Synechococcus elongatus: ribulose-bisphosphate carboxylase (EC 4.1.1.39), cbbL (Q31NB3), cbbS (Q31NB2). Source: Rubisco accumulation factor 1 (Raf1) plays essential roles in mediating Rubisco assembly and carboxysome biogenesis (PMID 32636267).
  - forward direction; cofactor Mg2+
  values for wildtype Rubisco + Raf1, 30.0 °C: Km(D-Ribulose 1,5-bisphosphate) 5.7e-05 M
  values for mutant deltaRaf1 (Rubisco - Raf1), 30.0 °C: Km(D-Ribulose 1,5-bisphosphate) 5.8e-05 M
Synechococcus elongatus: ribulose-bisphosphate carboxylase (EC 4.1.1.39), cbbL (Q31NB3), cbbS (Q31NB2), raf1 (Q31Q05). Source: Rubisco accumulation factor 1 (Raf1) plays essential roles in mediating Rubisco assembly and carboxysome biogenesis (PMID 32636267).
  - forward direction; cofactor Mg2+; rate law Michaelis-Menten; 30 °C; concentration(Mg2+) 0.02 M, concentration(CO2) 0.025 M, Km(D-Ribulose 1,5-bisphosphate) 5.7e-05 ± 1.1e-05 M, concentration(D-Ribulose 1,5-bisphosphate) 0 to 0.002 M
Synechococcus sp.: ribulose-bisphosphate carboxylase (EC 4.1.1.39).
  - forward direction; recombinant; pH 7.8, 25 °C; kcat 11.8 ± 0.1 s^-1, Kd(unknown compound) 1e-12 ± 5e-12 M, concentration(unknown compound) 4e-10 to 1e-09 M, concentration(D-Ribulose 1,5-bisphosphate) 0.0003 M, concentration(CO2) 0.025 M
  - forward direction; rate law Michaelis-Menten; recombinant; pH 7.8, 25 °C; concentration(D-Ribulose 1,5-bisphosphate) 0.0003 M, kcat 11.8 ± 0.1 s^-1, Km(CO2) 0.000251 ± 3.2e-05 M
  - forward direction; rate law Michaelis-Menten; recombinant; pH 7.8, 25 °C; kcat 11.8 ± 0.1 s^-1, Km(D-Ribulose 1,5-bisphosphate) 1.72e-05 ± 1.3e-06 M, concentration(CO2) 0.025 M
Synechococcus sp.: ribulose-bisphosphate carboxylase (EC 4.1.1.39), cbbL (P00880), cbbS (P04716). Source: Closely related form I ribulose bisphosphate carboxylase/oxygenase molecules that possess different CO2/O2 substrate specificities (PMID 9882445).
  - forward direction; pH 7.6, 30 °C; Km(D-Ribulose 1,5-bisphosphate) 3.9e-05 M, concentration(D-Ribulose 1,5-bisphosphate) 1.2e-05 to 0.0008 M, concentration(CO2) 1.4e-05 to 0.001 M, kcat 2.7 s^-1, unknown 38 ± 3, Km(CO2) 0.000173 M, Vmax 4.167e-05 katal g^-1
Synechocystis sp.: ribulose-bisphosphate carboxylase (EC 4.1.1.39).
  - forward direction; rate law Michaelis-Menten; pH 8, 30 °C; concentration(D-Ribulose 1,5-bisphosphate) 0 to 0.0007 M, Km(D-Ribulose 1,5-bisphosphate) 0.000105 M, kcat 12.67 s^-1
  - forward direction; rate law Michaelis-Menten; pH 8, 30 °C; Km(CO2) 0.000202 M, concentration(CO2) 0 to 0.0007 M, kcat 12.67 s^-1
  - forward direction; rate law Michaelis-Menten; pH 8, 30 °C; kcat 1.317 s^-1, Km(D-Ribulose 1,5-bisphosphate) 9.4e-05 M, concentration(D-Ribulose 1,5-bisphosphate) 0 to 0.0007 M
  - forward direction; rate law Michaelis-Menten; pH 8, 30 °C; kcat 1.317 s^-1, concentration(CO2) 0 to 0.0007 M, Km(CO2) 0.000162 M
  - forward direction; rate law Michaelis-Menten; pH 8, 30 °C; kcat 9.083 s^-1, Km(D-Ribulose 1,5-bisphosphate) 0.00014 M, concentration(unknown compound) 1.25e-06 to 1.5e-06 M, concentration(Mg2+) 0.01 M, concentration(CO2) 0.00066 M
  - forward direction; rate law Michaelis-Menten; pH 8, 30 °C; concentration(D-Ribulose 1,5-bisphosphate) 0.0005 M, concentration(Mg2+) 0.01 M, concentration(unknown compound) 1.25e-06 to 1.5e-06 M, Km(CO2) 0.000181 M, kcat 9.083 s^-1
Synechocystis sp.: ribulose-bisphosphate carboxylase (EC 4.1.1.39), cbbL (P54205), cbbS (P54206), cbbL (P54205). Source: Mutagenesis at two distinct phosphate-binding sites unravels their differential roles in regulation of Rubisco activation and catalysis (PMID 15937184).
  - forward direction; cofactor Mg2+
  values for wildtype, pH 8.0, 30.0 °C: Km(D-Ribulose 1,5-bisphosphate) 0.00014 M, Km(CO2) 0.000181 M, kcat(D-Ribulose 1,5-bisphosphate) 9.083 s^-1, kcat(CO2) 9.083 s^-1
  values for mutant R134A, pH 8.0, 30.0 °C: Km(D-Ribulose 1,5-bisphosphate) 0.000212 M, Km(CO2) 0.000161 M, kcat(D-Ribulose 1,5-bisphosphate) 2.967 s^-1, kcat(CO2) 2.967 s^-1
  values for mutant K305E, pH 8.0, 30.0 °C: Km(D-Ribulose 1,5-bisphosphate) 0.000242 M, Km(CO2) 0.00019 M, kcat(D-Ribulose 1,5-bisphosphate) 3.083 s^-1, kcat(CO2) 3.083 s^-1
  values for mutant K305A, pH 8.0, 30.0 °C: Km(D-Ribulose 1,5-bisphosphate) 0.000199 M, Km(CO2) 0.000185 M, kcat(D-Ribulose 1,5-bisphosphate) 2.95 s^-1, kcat(CO2) 2.95 s^-1
  values for mutant H310D, pH 8.0, 30.0 °C: Km(D-Ribulose 1,5-bisphosphate) 0.000387 M, kcat(D-Ribulose 1,5-bisphosphate) 3.083 s^-1
  values for mutant H310A, pH 8.0, 30.0 °C: Km(D-Ribulose 1,5-bisphosphate) 0.000179 M, kcat(D-Ribulose 1,5-bisphosphate) 9 s^-1
  values for mutant H298A, pH 8.0, 30.0 °C: Km(D-Ribulose 1,5-bisphosphate) 0.000267 M, kcat(D-Ribulose 1,5-bisphosphate) 0.7167 s^-1
  values for mutant H327Q, pH 8.0, 30.0 °C: Km(D-Ribulose 1,5-bisphosphate) 0.00049 M, Km(CO2) 0.000175 M, kcat(D-Ribulose 1,5-bisphosphate) 1.533 s^-1, kcat(CO2) 1.533 s^-1
Synechocystis sp.: ribulose-bisphosphate carboxylase (EC 4.1.1.39), cbbL (P54205), cbbS (P54206), cbbS (P54206). Source: Mutagenesis at two distinct phosphate-binding sites unravels their differential roles in regulation of Rubisco activation and catalysis (PMID 15937184).
  - forward direction; cofactor Mg2+
  - forward direction; inhibited by Phosphate; cofactor Mg2+; rate law Competitive inhibition; pH 8, 30 °C; concentration(unknown compound) 1.25e-06 to 1.5e-06 M, concentration(CO2) 0.00066 M, concentration(Mg2+) 0.01 M, Ki(Phosphate) 0.0058 M
  - forward direction; inhibited by Phosphate; cofactor Mg2+
Xanthobacter flavus: ribulose-bisphosphate carboxylase (EC 4.1.1.39), cbbL (P23011), cbbS (P23012). Source: Closely related form I ribulose bisphosphate carboxylase/oxygenase molecules that possess different CO2/O2 substrate specificities (PMID 9882445).
  - forward direction; recombinant; pH 7.6, 30 °C; unknown 44, Km(D-Ribulose 1,5-bisphosphate) 2.3e-05 M, concentration(CO2) 1e-05 to 0.00041 M, concentration(D-Ribulose 1,5-bisphosphate) 1.2e-05 to 0.0008 M, kcat 2 s^-1, Km(CO2) 0.0001 M, Vmax 3e-05 katal g^-1
Zea mays: ribulose-bisphosphate carboxylase (EC 4.1.1.39), RBCS (P05348), rbcL (P00874). Source: Species variation in kinetic properties of ribulose 1,5-bisphosphate carboxylase/oxygenase (PMID 6582802).
  - forward direction; inhibited by O2; cofactor Mg2+; pH 8.3, 25 °C; concentration(unknown compound)  to 5 mg/ml, concentration(D-Ribulose 1,5-bisphosphate) 0.0004 M, concentration(O2) 0 to 0.00124 M, concentration(Mg2+) 0.01 M, Ki(O2) 0.00081 M, Km(CO2) 3.4e-05 M, concentration(CO2) 0.0007 to 0.0152 M
  - forward direction; inhibited by O2; cofactor Mn2+; pH 8.3, 25 °C; concentration(Mn2+) 0.0025 M, Ki(O2) 2.4e-05 M, concentration(unknown compound)  to 5 mg/ml, Km(CO2) 1.6e-05 M, concentration(O2) 0 to 0.000124 M, concentration(CO2) 0.0007 to 0.0152 M, concentration(D-Ribulose 1,5-bisphosphate) 0.0004 M
  - forward direction; cofactor Mg2+; pH 8.22, 25 °C; concentration(CO2) 0.01 M, concentration(D-Ribulose 1,5-bisphosphate) 0.0005 M, concentration(unknown compound) 0.05 mg/ml, Km(Mg2+) 0.0009 ± 0.00011 M, concentration(Mg2+) 0.0002 to 0.01 M

Reaction: H2O + CO2 + D-Ribulose 1,5-bisphosphate <-> 2 3-Phospho-D-glycerate (SABIO-RK)